# probable alcohol dehydrogenase (Zn-dependent) (PA2188)

Organism: Pseudomonas aeruginosa PAO1
Location: Cytoplasmic
General function: oxidation-reduction process
Specific function: zinc ion binding, oxidoreductase activity

## Reactions
Secondary-Alcohols + NAD+ => LONG-CHAIN-KETONE + NADH + Hydrogen ion
Primary-Alcohols => Aldehydes
Ethanol + Ubiquinones => Acetaldehyde + Ubiquinols

## Gene Ontology
Function: zinc ion binding; oxidoreductase activity
Process: oxidation-reduction process